Text mining of the figure suggests these Homo sapiens genes: EZH2, FOXO1, TP53

Caption: A diagram for molecular mechanism. miR-375 is an important oncogene triggering BC progression. EZH2 increases methylation of STAT3 and enhances miR-375 transcription activity. Upregulation of miR-375 reduces FOXO1 expression and inactivates the p53 signaling pathway to suppress BC development.
Paper: EZH2-Mediated microRNA-375 Upregulation Promotes Progression of Breast Cancer via the Inhibition of FOXO1 and the p53 Signaling Pathway. Xin Guan, et al. Front Genet. 2021;12:633756. PMC8041054, F8
Pathway figure: Diagram for molecular mechanism
